TCF4 (transcription factor 4)
Signalling relations curated in SPIKE. Organism: Homo sapiens.

- Upstream: PIAS4 activates (+) TCF4 by sumoylation [Yamamoto 2003, PMID 12727872]
- Upstream: NLK inhibits (-) TCF4 by phosphorylation [Ishitani 2003, PMID 12556497]
- Interacts with: EP300 [PMID 17410209]; DAXX (IP) [PMID 16569639]; HIC1 [PMID 16724116]; CALM2 (IP) [PMID 16189514]; RUNX1T1 (IP) [PMID 16713569]; ID2 (IP) [PMID 8999959, 16189514]; CTNNB1 [PMID 11713475, 17318191]; AR (IP) [PMID 16713569]; TCF4 (Y2H) [PMID 10903890]; TCF4 (Y2H) [PMID 10903890]; SCLY (Y2H) [PMID 9824680]; CALM3 (IP) [PMID 16189514]; ASCL1 (Y2H) [PMID 17145710]; ASH1L (Y2H) [PMID 10903890]; CALM1 (IP) [PMID 16189514]; MSC (IP) [PMID 16189514]; ID1 [PMID 11756408]; JUP [PMID 16306047]; CDC73 (Y2H) [PMID 16630820, 17145710]; RUNX3 [PMID 18772112]; BCL9 (Y2H) [PMID 17145710]; XRCC6 (IP) [PMID 17283121]; ID3 (IP) [PMID 8999959, 16189514]